Reaction: O2 + 2 conjugated Bilirubin <-> 2 H2O + 2 conjugated Biliverdin (SABIO-RK)

Bacillus pumilus: bilirubin oxidase (EC 1.3.3.5). Source: Bilirubin oxidase from Bacillus pumilus: a promising enzyme for the elaboration of efficient cathodes in biofuel cells (PMID 22410485).
  conjugated Bilirubin + O2 => H2O + conjugated Biliverdin; rate law Michaelis-Menten; recombinant; pH 4.8, 37 °C; concentration(conjugated Bilirubin) 2.5e-06 to 0.00015 M, kcat 66.8 s^-1, Km(conjugated Bilirubin) 3.51e-05 M